Curated chemical-gene interactions, Comparative Toxicogenomics Database
Organism: Homo sapiens

Interactions in context:
- AKR1B1 protein results in increased reduction of the compound (PMID 9890881)

Compound: 2,4-heptadienal (MeSH C502503)
